Automatic matches of the figure's words to Homo sapiens gene names (unchecked): CAT, SOST, MYC

Caption: (a) Method for inferring the mechanism of action of differential regulation of genes APX, GST, POD, CAT, SOD, and/or GPX to determine involvement in the oxidative stress relief pathway. Differential regulation of HKT, NHX, and/or the SOS pathway to infer ion transport regulation. ABA signaling, differential hormone sensitivity, and/or differential accumulation due to the presence of WRKY are classified as hormone signaling. The osmotic response was according to differential expression of P5Cs, STZ, and ABA signaling. This is modeled after Arabidopsis since most WRKYs were investigated therein; (b) How WRKYs qualified for ABA signaling modeled in Arabidopsis. Split into independent signaling based on differential expression of DREB and dependent signaling based on differential regulation of ABA biosynthesis genes (PP2CA and MYC). Biosynthesis genes included RD22, ABI, AAO, NCED, and ZEP.
Paper: Molecular Pathways of WRKY Genes in Regulating Plant Salinity Tolerance. Lewis Price, et al. Int J Mol Sci. 2022 Sep;23(18):10947. PMC9502527, F2
Pathway figure: Molecular Pathways of WRKY Genes in Regulating Plant Salinity Tolerance
